Pathway figure: Revisiting the Impact of Local Leptin Signaling in Folliculogenesis and Oocyte Maturation in Obese Mothers
Paper: Revisiting the Impact of Local Leptin Signaling in Folliculogenesis and Oocyte Maturation in Obese Mothers. Karolina Wołodko, et al. Int J Mol Sci. 2021 Apr;22(8):4270. PMC8074257, F4
Possible Homo sapiens genes, matched automatically to the figure's text: GC, TSC2, TSC1, PTEN, PDK1, RPS6

Caption: Schematic representation of mammalian target of rapamycin (mTOR) and phosphatidylinositol 3 kinase (PI3K) signaling pathway and its downstream regulators in the granulosa cells (GC) and oocyte. Extracellular signal-regulated protein kinase ½ (ERK1/2) activates mTOR complex 1 (mTORC1) in pre-GC to initiate the activation of primordial follicles. mTORC1 activates cyclic AMP-response element binding protein (CREB), which promotes stem cell factor (SCF) transcription and stimulates PI3K signaling but also affects pre-GC proliferation and oocyte apoptosis. mTOR signaling negative regulators TSC1 and TSC2 suppress mTORC1 activity. PI3K signaling pathway is activated by SCF in the oocyte. PI3K phosphorylates phosphatidylinositol-4,5-biphosphate (PIP2) to phosphatidylinositol-3,4,5-triphosphate (PIP3), which interacts with 3-phosphoinositide dependent protein kinase 1 (PDK1) for subsequent phosphorylation of protein kinase B (Akt) and forkhead box O3 (FOXO3) with its downstream mediator, cyclin-dependent kinase inhibitor 1B (p27). Upon phosphorylation, the inhibitory effect of FOXO3 and p27 on cell cycle progression and oocyte growth is inhibited, and the primordial follicle is recruited. Akt also activates ribosomal protein S6 kinase beta-1 (S6K1) through inhibition of TSC2 with subsequent mTORC1 activation and further ribosomal protein S6 (rpS6) phosphorylation, which leads to protein translation and ribosome synthesis. Factors indicated in red are associated with follicle dormancy; molecules indicated in green are associated with follicle activation. Created with BioRender.com, accessed on 1 November 2020.
